Reaction: H2O + trans-Cypermethrin <-> Cyanide + trans-Dichlorochrysanthemic acid + 3-Phenoxybenzaldehyde (SABIO-RK)
MetaNetX Reaction: MNXR172030

Sphingobium wenxiniae: pyrethroid hydrolase (EC 3.1.1.88), pytH (C0LA90). Source: Cloning of a novel pyrethroid-hydrolyzing carboxylesterase gene from Sphingobium sp. strain JZ-1 and characterization of the gene product (PMID 19581484).
  - H2O + trans-Cypermethrin => 3-Phenoxybenzaldehyde + Cyanide + trans-Dichlorochrysanthemic acid; rate law Michaelis-Menten; recombinant; pH 7.5, 37 °C; Km(trans-Cypermethrin) 1.1e-07 ± 5e-09 M, kcat/Km(trans-Cypermethrin) 2.301e+07 ± 1.04e+06 M^-1 s^-1, kcat 2.53 ± 0.11 s^-1